Aflatoxin B1 (part 2 of 7)
Homo sapiens, Comparative Toxicogenomics Database, MeSH D016604

- TXN, TXNDC8, TXNL1, TXNL4B, TXNRD1, TYW1, TYW2, TYW3, U2AF1, UBA5, UBA7, UBC, UBE2A, UBE2B, UBE2D1, UBE2D3, UBE2D4, UBE2E2, UBE2V1, UBE3A, UBL3, UBL7, UBR4, UBTD1, UCHL5, UFL1, UFM1, UGT1A10, UGT1A6, UGT1A7, UGT1A8, UGT1A9, UGT2A3, UGT2B10, UGT2B11, UGT2B15, UGT2B17, UGT2B28, UGT2B4, UGT2B7, ULK4, ULK4P1, ULK4P2, ULK4P3, UNC5C, UNC79, UNC80, UNC93A, UPP2, UQCRC2, USF3, USH2A, USP11, USP12, USP2, USP3, USP34, USP37, USP46, USP47, USP53, USP6NL, UTP15, UTS2B, UXT, VAMP1, VAV3, VCAM1, VCPIP1, VCX3A, VEPH1, VEZF1, VGLL2, VIPAS39, VIPR2, VIRMA, VMP1, VPS18, VPS26B, VPS45, VPS50, VPS51, VRK2, VSIG2, VSIG4, VSNL1, VSTM2A, VSTM4, VSTM5, VTA1, VWA3B, VWC2L, VWCE, VWDE, WAPL, WASF1, WASF3, WASL, WBP11, WBP11P1, WBP4, WDFY2, WDR12, WDR17, WDR3, WDR36, WDR37, WDR64, WDR72, WHAMM, WIF1, WLS, WNK1, WNK4, WSCD2, WWC2, WWC2-AS2, WWP1, WWTR1, XAGE1A, XAGE1B, XDH, XK, XKR9, XRCC5, YJEFN3, YME1L1, YPEL2, YWHAZ, YY1, YY1AP1, ZBBX, ZBED5, ZBTB1, ZBTB12, ZBTB20, ZBTB33, ZBTB38, ZBTB41, ZBTB43, ZC2HC1A, ZC3H10, ZC3H15, ZC3HAV1L, ZCCHC14, ZCCHC18, ZCCHC2, ZCCHC3, ZCCHC9, ZCRB1 (PMID 27153756)
- ZCWPW2, ZDHHC11, ZDHHC15, ZDHHC18, ZDHHC21, ZEB2, ZFAND3, ZFC3H1, ZFHX2, ZFHX3, ZFHX4, ZFHX4-AS1, ZFP36L1, ZFPM2, ZIC1, ZIC4, ZIC5, ZKSCAN3, ZKSCAN7, ZKSCAN8, ZMAT1, ZMIZ1, ZNF133, ZNF182, ZNF215, ZNF219, ZNF226, ZNF24, ZNF275, ZNF277, ZNF280D, ZNF300, ZNF322, ZNF322P1, ZNF385B, ZNF438, ZNF444, ZNF451, ZNF462, ZNF470, ZNF471, ZNF519, ZNF524, ZNF568, ZNF608, ZNF658, ZNF679, ZNF691, ZNF704, ZNF706, ZNF711, ZNF717, ZNF727, ZNF75D, ZNF804A, ZNF804B, ZNF827, ZNF829, ZNF860, ZNG1A, ZNG1B, ZNG1C, ZNG1E, ZNG1F, ZNHIT6, ZNRF2, ZNRF2P1, ZPLD1, ZPR1, ZRANB2, ZSCAN12, ZSCAN22, ZSCAN31, ZW10, ZWINT, ZYX, ZZZ3 (PMID 27153756)

Aflatoxin B1 results in increased methylation of gene:
- AAMDC, AARS2, ABAT, ABCA3, ABCB9, ABCC11, ABCF3, ABHD6, ABLIM1, ACAD8, ACADS, ACIN1, ACOT11, ACOT7, ACOX3, ACSBG1, ACSM3, ACTL8, ACTR2, ACTR6, ACTR8, ADA2, ADAM20, ADGRF3, ADGRF5, ADIPOR2, ADIRF, ADORA3, ADPRHL1, ADRA2B, ADSL, AFAP1, AFF3, AFG3L1P, AGAP11, AGAP2, AGFG1, AHCY, AHRR, AKIP1, AKNA, AKR1B15, ALDH1A2, ALDH1A3, ALDOA, ALKBH3, ALLC, ALOX12B, ALPK1, ALPK2, ALS2, AMOT, ANGPT4, ANK1, ANK3, ANKLE2, ANKRD1, ANKRD16, ANKRD2, ANKRD6, ANKS3, ANKUB1, ANKZF1, ANO1, ANO6, ANP32A, ANP32A-IT1, ANXA8, ANXA8L1, AOAH, AOX2P, AP2B1, AP2M1, AP4E1, AP4S1, AP5Z1, APBA2, APEH, APOBEC2, APOD, ARHGAP20, ARHGAP35, ARHGAP42, ARHGEF18, ARHGEF7, ARL11, ARMC2, ARNT, ARPC2, ASAP1, ASB17, ASB3, ASB4, ASF1B, ASPSCR1, ASXL2, ATF2, ATF3, ATG16L1, ATN1, ATP1A2, ATP2B2, ATP2B4, ATP5MC2, ATP6V0A1, ATP6V0A4, ATR, ATRAID, ATXN7L2, ATXN7L3, AVIL, AWAT2, AXL, B3GALT5, B4GALT2, BACE1, BACH2, BAMBI, BATF2, BBS2, BCAT1, BCCIP, BCDIN3D-AS1, BCL10, BCL2A1, BCL9, BCO1, BCS1L, BEST1, BEST3, BIN3, BIRC6, BLID, BLK, BMAL1, BMERB1, BMP8B, BNIPL, BPY2, BPY2B, BPY2C, BRD3, BRF1, BROX, BSCL2, BTBD6, BTBD9, BTN2A2, BTNL3, BTNL8 (PMID 27153756)
- BUB1, BUD23, BUD31, C11orf24, C11orf52, C14orf119, C14orf93, PRMT2IP, C15orf62, C1orf105, C1orf198, C1orf226, C20orf173, C20orf202, C2CD2, C3orf49, C6orf118, C9orf153, C9orf43, C9orf72, CABP5, CACNG1, CACNG5, CAD, CADM3, CAMKK2, CAMKV, CAMSAP1, CAMTA1, CAPN13, CAPN3, CAPN8, CAPSL, CAPZB, CARD16, CARD8, CARMN, CASP10, CASQ1, CASR, CASS4, CAST, CATIP, CAV3, CAVIN2, CCDC142, CCDC174, CCDC73, CCDC82, CCL16, CCL21, CCL28, CCM2, CCN6, CCND3, CCNDBP1, CCNE1, CCNT1, CCP110, CCPG1, CCR2, CCR5, CCR6, CCR7, CCR9, CCRL2, CCT5, CCT6A2P, CD160, CD180, CD1A, CD2, CD22, CD226, CD244, CD28, CD300LD, CD300LD-AS1, CD38, CD3D, CD3E, CD3G, CD44, CD52, CD74, CDC14B, CDC20B, CDC27, CDC42, CDC42SE2, CDC73, CDCA3, CDCA8, CDH23, CDH5, CDHR1, CDK11A, CDK11B, CDKL5, CDON, CDRT15, CDRT15P1, CDY1, CDY1B, CDY2A, CDY2B, CEACAM3, CEACAM4, CELA2A, CELA2B, CELA3B, CELF2, CEMIP, CENPF, CENPO, CENPP, CENPT, CEP128, CES2, CETP, CFAP52, CFAP57, CFAP65, CFC1, CFC1B, CGN, CHAC2, CHD3, CHIA, CHKB, CHKB-CPT1B, CHKB-DT, CHL1, CHLSN, CHRM3, CHRNA10, CHRNA2, CHRNA9, CHST4, CHSY1, CIAPIN1, CIB4, CIDEA, CIDECP1, CIITA, CILP, CIMAP1C, CIZ1, CKLF, CLCN6 (PMID 27153756)
- CLCNKA, CLDN14, CLDN18, CLDN20, CLDN9, CLEC4A, CLEC4M, CLHC1, CLIC6, CLK2, CLLU1, CLLU1-AS1, CLN5, CLN8, CLPSL1, CLPSL2, CLTCL1, CLUL1, CMKLR2, CMTR1, CNBD2, CNGB1, CNNM4, CNOT1, CNTROB, COA5, COL16A1, COL23A1, COL27A1, COL6A3, COL6A4P1, COLQ, COMMD5, COPS7B, COPS8, COQ9, CORO2A, COX7A2, CPB1, CPE, CPNE1, CPNE2, CPSF3, CPSF4L, CPSF7, CPT1B, CRACR2A, CRAMP1, CRISP3, CRISPLD2, CROCCP2, CRTC3, CRY1, CRYAB, CRYBA4, CRYBB1, CRYBG2, CRYGC, CRYZL1, CSDC2, CSF3R, CSGALNACT1, CSNK1G1, CSRP3, CST11, CSTL1, CTC1, CTCF, CTDP1, CTDSP2, CTDSPL, CTNNA3, CTSE, CTSS, CTXN3, CUEDC1, CUTALP, CXCL17, CYB5B, CYBC1, CYFIP1, CYFIP2, CYMP, CYP2D6, CYP4F30P, CYS1, DAB1, DAB2IP, DAD1, DAD1P1, DAZ1, DAZ2, DAZ3, DAZ4, DBI, DCAF13, DCAF13P3, DCAF4L1, DCAF6, DCDC2B, DCST1, DCST2, DCSTAMP, DCT, DCUN1D2, DDIT4L, DDT, DDX31, DEDD, DEF6, DEFA1, DEFA1B, DEFA3, DEFB105A, DEFB105B, DEFB106A, DEFB106B, DEFB107A, DEFB107B, DEFB122, DENND2C, DENND2D, DGCR5, DGKH, DHODH, DHX9, DIDO1, DIS3, DISP3, DKC1, DKK4, DLC1, DLEU2L, DMBT1, DMBX1, DMC1, DMKN, DNAH5, DNAJB1, DNAJB13, DNAJC14, DNAJC17, DNAJC30, DNAJC5G, DNASE1L3, DNM1, DNMT3A, DOCK8, DOCK9, DOK2 (PMID 27153756)
- DPH7, DPPA2P3, DRC4, DSCC1, DSP, DSPP, DTX2, DUSP29, DUSP3, DYNC2I1, DYNLL1, DYRK1A, DYSF, E2F2, E2F4, EBNA1BP2, ECE2, ECM1, ECM2, EDC4, EDDM3B, EFR3B, EID2B, EIF2B1, EIF2B2, EIF2B3, EIF2S2, EIF4A3, EIF4B, EIF4ENIF1, EIF4G1, ELF2, ELMO3, EMC8, EME1, EMG1, ENDOU, ENO2, ENPP3, EPAS1, EPB41L1, EPB42, EPHX3, EPPIN, EPS8L3, ERC1, ERCC6, ERG, ERLIN2, ERLN, ESCO1, ESCO2, ESRRB, ESYT3, EVL, EXD1, EXOC4, EXTL3, F2RL2, F3, FAM107A, SIRAL1, FAM124B, FAM131C, FAM135B, TIMCC, FAM149A, FAM151A, FAM153A, FAM153B, FAM157A, FAM161A, FAM167A-AS1, FAM169BP, FAM170B, FAM180A, FAM181A, FAM181A-AS1, FAM193B, FAM20A, MIMS1, FAM219A, FAM221B, FAM53C, SACK1D, FAR2P1, FARS2, FASTKD2, FATE1, FBLN2, FBLN5, FBXL20, FBXL22, FBXO22, FBXO32, FBXO48, FCRL6, FCRLB, FDXACB1, FGD6, FGF1, FGF19, FGFR1OP2, FKBP3, FKBP4, FLAD1, FLVCR1, FMOD, FNDC9, FOLR2, FOXN3-AS2, FOXP1, FOXP3, FPR2, FRA10AC1, FRMD5, FRMPD2, FSAF1, FSTL4, FTSJ3, FTX, FURIN, FYCO1, FYTTD1, FZD3, G6PC2, G6PD, GABRE, GABRP, GAK, GALNT1, GALNT10, GALNT15, GALNT6, GAN, GAPDHS, GAPT, GARIN2, GARNL3, GAS7, GATAD2A, GATB, GBA1, GBA1LP, GCSAML, GDPD1, GDPD5, GET1, GFI1B, GFOD1 (PMID 27153756)
- GGA1, GHRH, GID8, GIMAP1, GIMAP5, GIMAP6, GJA1, GJA5, GJA8, GJB7, GJC3, GLB1L, GLI1, GLI2, GLI3, GLIPR1, GLRA4, GLT8D1, GLYCAM1, GNAI2, GNAL, GNAZ, GNB1L, GNL2, GNL3, GNPDA1, GOLGA8B, GOLT1A, GON4L, GON7, GORASP1, GOT1L1, GPATCH2L, GPATCH3, GPHA2, GPKOW, GPR65, GPR75-ASB3, GPR84, GPR87, GPX8, GRB10, GREB1, GRID1, GRIP2, GRK7, GRM8, GRPEL2, GRTP1, GSDMC, GSTT2, GSTT2B, GTF2H3, GTF2H5, GTF3C2, GTF3C4, GTPBP2, GUCY2C, GUCY2GP, GXYLT2, GYG1, GYS1, H1-8, H3-4, H4C8, HACL1, HAUS5, HCAR2, HCAR3, HCG26, HCLS1, HCP5, HCRTR1, HDAC3, HEATR4, HESX1, HIGD2A, HINFP, HIRIP3, HJURP, HK1, HK3, HLA-DRB6, HMOX1, HNRNPU, HNRNPUL2, HPCAL4, HRH1, HSFY1, HSFY2, HSPA1L, HSPB2, HSPB7, HTR3A, HTR3B, HTR3D, HUWE1, HYAL6P, IAPP, ICA1L, ICE1, ICMT, ICMT-DT, ICOS, ID2B, IDH3B, IDI2, IDI2-AS1, IFFO2, IFT20, IGF2R, IGL, IGLV1-44, IGSF9B, IKBKB, IKBKE, IKBKG, IL10, IL16, IL17RA, IL18BP, IL38, IL2RB, IL2RG, IL3, IL37, IL5, IL9, ILDR1, INE1, INF2, ING4, INO80E, INPP4A, INPP5A, INTS2, INTS3, INTS4, IPCEF1, IPO13, IPO7, IPO9, IQCC, IQGAP2, IRAG1, IRAK2, IRF2, ISCU, ITFG2, ITGA10 (PMID 27153756)
- ITGA2B, ITGAV, ITGB7, ITLN2, ITPRIP, ITSN1, JAML, JMJD7-PLA2G4B, JPT2, KANSL1, KANSL2, KAT6A, KATNAL1, KAZN, KBTBD4, KCNA10, KCNA2, KCNAB1, KCNE1, KCNE3, KCNH6, KCNIP1, KCNIP3, KCNJ1, KCNJ14, KCNJ5, KCNK10, KCNK16, KCNMB1, KCNMB3, KCNN3, KCTD20, KCTD9, KDM4A, KDM4E, KIAA1217, KIF14, KIF17, KIF18A, KIF18B, KIF1A, KISS1, KIZ, KLHDC8A, KLHDC9, KLHL18, KLHL25, KLK3, KPNA6, KPTN, KRABD2, KRT12, KRT14, KRT24, KRT25, KRT27, KRT35, KRT39, KRT74, KRT76, KRT78, KRT79, KRTAP11-1, KRTAP24-1, KRTAP5-2, KRTAP5-9, KRTAP5-AS1, KYAT3, LAMB2, LAMB3, LARS2, LAX1, LCE1E, LCE3C, LCOR, LCP2, LEMD2, LENEP, LEP, LGALS9, LGR6, LIFR, LIG1, LILRA1, LILRA2, LILRA3, LILRB1, LILRB3, LILRB5, LIMCH1, LINC00114, LINC00260, LINC00272, LINC00294, LINC00303, LINC00310, LINC00323, LINC00326, LINC00477, LINC00486, LINC00575, LINC00598, LINC00628, LINC00663, LINC01020, LINC01098, LINC01134, LINC01561, LINC01588, LINC03042, LITAF, LMAN1L, LMLN, LMX1A, LNX1, LONRF2, LOXL4, LPAR5, LPCAT3, LPIN2, LRMDA, LRRC27, LRRC39, LRRC43, LRRC49, LRRC75A, LRRC8A, LRRFIP1, LRRN4CL, LY86, LY86-AS1, LYAR, LYG1, LYPD1, LYRM7, LYVE1, LYZL6, MADD, MAGEA12, MAGEA2, MAGEA2B, MAGEB1, MAGEB6, MAGI1, MAJIN, MAP10, MAP1LC3C, MAP2K6, MAP3K14-AS1, MAP3K7CL (PMID 27153756)
- MAP3K8, MAPK1IP1L, MAPKAP1, MARCHF6, MARCHF8, MARK2, MATR3, MB21D2, MBP, MC2R, MCM10, MCM3AP, MCM7, MCRS1, MCTP2, MDM4, ME1, MED12L, MED28, MED29, MEF2D, MEFV, MEG3, MERTK, METTL15, METTL17, METTL21C, MFSD11, MGAT3, MGAT5, MGST3, MIB1, MICAL3, MINAR1, MINDY4, MIP, MIR100HG, MIR31HG, MIR600HG, MITF, MKKS, MLANA, MLN, MLX, MMP19, MMP20, MMP27, MMRN2, MNS1, MOB2, MOV10L1, MOXD2P, MPHOSPH9, MPP4, MPV17, MPZL3, MR1, MRAP, MRAS, MRC1, MRGPRD, MRGPRX1, MRPL18, MRPL21, MRPL27, MRPL50, MRPL52, MRPL53, MRPS21, MRPS27, MRRF, MS4A15, MS4A2, MS4A7, MS4A8, MSMB, MSTO1, MSTO2P, MT1B, MT4, MTCL1, MTCL2, MTERF3, MTF1, MTFR1, MTHFR, MTM1, MTMR11, MTMR3, MTNAP1, MTSS1, MTUS1, MTX1, MUC16, MUCL3, MYCBPAP, MYH10, MYH3, MYH7, MYH9, MYL12B, MYL4, MYLK, MYO18A, MYO1A, MYO1E, MYO3B, MYOC, MYOCD, MYOF, MYOM1, MYRF, MYT1, MYT1L, MZT1, NACA2, NAV2, NCBP2, NCK2, NCKAP5L, NCKIPSD, NCSTN, NDST1, NDUFA9, NDUFB6, NDUFS3, NDUFV1, NECTIN4, NEDD4L, NEDD8, NEDD9, NEK10, NEK6, NEURL4, NFIX, NGDN, NHP2, NIP7, NIPA2, NIPSNAP3B, NISCH, NIT1, NKAIN1, NKAPD1, NKAPL, NKTR, NLGN4Y, NLRC4, NLRC5, NLRP3 (PMID 27153756)
- NMNAT2, NOL11, NOL9, NOP16, NOP2, NOX4, NPHS1, NPSR1, NQO2, NRF1, NRG1, NSD2, NSG1, NTF3, NUAK1, NUCKS1, NUDT7, NUGGC, NUP107, NUP133, NUP188, NUP205, NUP50, NUTF2, NVL, OACYLP, OAZ3, OC90, OCIAD2, OLFML1, OOSP2, OPA1, OR10AD1, OR10V1, OR1C1, OR1D4, OR1G1, OR1L6, OR1L8, OR2A4, OR2A7, OR2B11, OR2C3, OR2T11, OR2T2, OR2T35, OR2W5, OR51D1, OR51E1, OR51G2, OR51V1, OR52M1, OR52N5, OR52W1, OR5C1, OR5K4, OR6C75, OR7A17, OR7E24, OR7E91P, OTOA, OTOF, OTUD4, OXCT2, OXNAD1, P2RY12, P2RY14, P3H2, PACSIN1, PADI1, PADI2, PADI3, PADI4, PAF1, PAK2, PAN2, PANK2, PARD6B, PARL, PARP6, PARVB, PARVG, PASK, PATL2, PAXIP1, PCARE, PCDH12, PCMT1, PCP4, PCSK1, PDCD6, PDE6H, PDGFB, PDS5A, PDZD7, PDZK1IP1, PEF1, PEG3, PELI3, PEX11A, PFKFB2, PFKFB3, PGBD3, PGC, PHB2, PHF7, PHLPP2, PHYHIP, PI15, PI4KA, PIAS2, PIGX, PILRA, PILRB, PIN4P1, PISRT1, PITPNC1, PIWIL3, PKM, PLA2G2A, PLA2G2C, PLA2G2D, PLA2G2E, PLA2G2F, PLA2G4A, PLA2G4E, PLA2G4F, PLAC8, PLB1, PLEKHB2, PLEKHG1, PLEKHG4B, PLIN3, PLPBP, PLPP4, PNKD, PNLDC1, PNPLA1, PNRC2, PODXL2, POGZ, POLDIP3, POLE3, POLE4, POLR2F, POLR2G, POLR3D, POLR3G, POMGNT1, POR (PMID 27153756)
- POU2AF1, PPDPFL, PPIL3, PPM1F, PPM1G, PPP1R12B, PPP1R14D, PPP1R16B, PPP1R21, PPP2R2C, PPP2R2D, PPP2R5D, PPP6R2, PRAMEF7, PRAMEF8, PRDM1, PRDM10, PRDM2, PRELP, PRICKLE4, PRINS, PRKAG1, PRKRIP1, PRMT6, PRMT7, PRPF18, PRPF3, PRPS1L1, PRR14L, PRR15L, PRR5, PRR5-ARHGAP8, PRSS1, PRSS2, PRSS40A, PRSS45P, PRUNE1, PRY, PRY2, PSKH2, PSMA2, PSMA7, PSMB7, PSMC5, PSME3, PSME3IP1, PSMG2, PTAFR, PTK2, PTP4A2, PTPN14, PTPN3, PTPRF, PTPRG, PTPRN2, PTRH2, PTRHD1, PTTG1, PTTG2, PVT1, PYROXD2, QRICH1, QSOX1, QTRT2, RAB13, RAB8B, RABGAP1L, RABL2A, RABL2B, RAC2, RAD52, RAD9B, RAET1E, RAPGEF2, RARG, RARS2, RASGRF2, RASL10A, RASSF1, RBBP5, RBM12, RBM18, RBM24, RBM28, RBM33, RBM4, RBMY1A1, RBMY1B, RBMY3AP, RBP1, RBPMS2, RC3H2, RCVRN, RD3, RECQL5, RELL1, REN, RETREG1, RFX4, RGMA, RGS3, RGS8, RGS9, RHBDD1, RHBDD2, RHBDL2, RHO, RHOBTB2, RIMBP2, RIPOR1, RMDN1, RMI2, RMST, RNASE1, RNASE10, RNASE2, RNASE6, RNASEL, RNF121, RNF222, RNF31, RNF40, RNMT, RPA3, RPH3A, RPL23, RPL23AP32, RPL23AP82, RPS17, RPS3A, RPS6KC1, RPS9, RPUSD2, RRAS2, RSKR, RSL1D1, RSPH14, RTF2, RTL10, RUNDC1, RUNX1, RUNX3, RUVBL2, S100A13, S100A14, S100A8, S100A9, SAA3P, SAMHD1, SARNP (PMID 27153756)
- SBNO1, SCAMP3, SCAPER, SCARNA12, SCARNA5, SCGB1A1, SCGB1D4, SCGB2A1, SCML4, SCN4B, SCN8A, SCYL2, SDHAF2, SDHAP3, SDHD, SDK2, SEC14L1, SEC14L1P1, SEC14L5, SEC16A, SEC23B, SEC24C, SELENOI, SELENON, SELL, SENP5, SEPTIN3, SEPTIN6, SEPTIN9, SERPING1, SERPINH1, SETD9, SF3A1, SFT2D3, SGPP1, SH2D1B, SH3RF3, SHPK, SILC1, SIPA1L1, SIPA1L2, SKA3, SLA2, SLC12A6, SLC13A2, SLC13A4, SLC14A1, SLC14A2, SLC17A2, SLC19A4P, SLC22A11, SLC22A2, SLC24A1, SLC24A3, SLC25A25, SLC25A29, SLC25A32, SLC28A1, SLC28A2, SLC29A3, SLC2A9, SLC35E2B, SLC39A2, SLC39A6, SLC3A2, SLC41A1, SLC41A3, SLC45A2, SLC45A4, SLC47A1, SLC4A7, SLC5A10, SLC5A6, SLC6A17, SLC7A9, SLC8A3, SLCO2A1, SLCO2B1, SLFN12L, SLFN5, SLIRP-OT1, SLIT3, SLX4IP, SMAD6, SMC1B, SMG1, SMG5, SMIM2, SMIM8, SMPD4, SMUG1, SNAI2, SND1, SNHG1, SNHG4, SNORA22, SNORA36A, SNORA38B, SNORA50A, SNORA59A, SNORA59B, SNORA74A, SNORA77, SNORD103A, SNORD115-10, SNORD115-12, SNORD115-15, SNORD115-21, SNORD115-34, SNORD115-35, SNORD115-38, SNORD115-39, SNORD115-5, SNORD115-6, SNORD115-7, SNORD115-8, SNORD115-9, SNORD116-2, SNORD116-3, SNORD116-9, SNORD121A, SNORD22, SNORD25, SNORD26, SNORD27, SNORD28, SNORD29, SNORD30, SNORD31, SNORD66, SNORD73A, SNORD90, SNORD91A, SNORD91B, SNRNP200, SNRNP27, SNRNP35, SNW1, SNX13, SNX17, SNX29, SNX29P2, SNX31, SOCS1, SOCS4, SOSTDC1, SPAG17, SPAG5, SPART, SPATA13 (PMID 27153756)
- SPATA17, SPATA31D5P, SPATA31G1, SPATA31H1, SPATA32, SPATA46, SPATC1L, SPECC1, SPG11, SPIN1, SPIRE2, SPMIP3, SPOCD1, SPOPL, SREK1, SRGAP3, SRPRA, SRSF2, SSBP1, SSH1, ST14, ST3GAL4, ST6GALNAC1, ST7-OT3, STAG3L1, STAG3L2, STAG3L3, STAM2, STAMBPL1, STAP1, STARD7-AS1, STIMATE, STMN1, STON1, STON1-GTF2A1L, STRA6, STRA8, STT3A, STX4, STYK1, SUDS3, SUGT1P4-STRA6LP-CCDC180, SULF1, SULF2, SULT1C2, SULT6B1, SUMO1P1, SVIL, SYCE1L, SYK, SYNE3, SYPL2, SYS1-DBNDD2, SYT14P1, SYT7, SYT8, SYTL2, SYTL3, TAAR2, TAC3, TAF3, TAF5L, TAF8, TAF9, TANGO2, TAOK2, TARBP2, TARS2, TAS2R1, TASOR, TBC1D1, TBC1D15, TBC1D2, TBC1D5, TBXAS1, TC2N, TCAM1P, TCF20, TCL6, TCP11L1, TCTN2, TDH, TDP2, TDRD1, TDRKH, TEC, TECTA, TECTB, TENM2, TENM3, TENT2, TERB2, TESPA1, TET1, TEX35, TFAP2E, TG, TGIF2LY, TGM3, TGM6, TGM7, THADA, THAP10, THAP4, THAP8, THEMIS, THSD1P1, THUMPD3, THY1, TIAL1, TIAM1, TIAM2, TIE1, TIGIT, TIMM21, TIMM8B, TK1, TK2, TLK1, TLL2, TLN2, TMBIM6, TMC2, TMC3, TMC5, TMCO4, TMED6, TMEM132C, TMEM138, TMEM147, TMEM14EP, TMEM175, TMEM184C, TMEM234, TMEM236, TMEM258, TMEM31, TMEM42, TMEM43, TMEM44, TMEM51-AS1, TMEM62, TMEM72, TMEM8B, TMEM9B, TMOD4, TMPRSS11F, TMPRSS3, TMTC4, TMUB2 (PMID 27153756)
- TNN, TNNC1, TNNI1, TNP1, TNRC6C, TNS1, TOMM6, TONSL, TOP3B, TP53INP2, TP53TG5, TP63, TPD52, TPH1, TPM2, TPRKB, TRA, TRA2A, TRAF3IP2, TRAF3IP3, TRAK1, TRAPPC9, TRIM2, TRIM28, TRIM34, TRIM42, TRIM47, TRIM54, TRIM6-TRIM34, TRIP4, TRMT13, TRMT44, TRPM1, TRPV2, TSEN34, TSHB, TSHZ3, TSPAN13, TSPAN15, TSPAN18, TSPEAR, TSR1, TSTD1, TTC1, TTC21A, TTC23, TTF2, TTLL5, TTTY1, TTTY14, TTTY15, TTTY1B, TTTY20, TTTY6B, TTTY8, TTTY8B, TTTY9A, TTTY9B, TTYH2, TUBBP6, TUFT1, TUSC2, TXLNGY, TXNDC15, TXNDC2, TXNDC5, TXNRD2, TYROBP, UBA1, UBA6, UBAP2, UBE4A, UBL4B, UBQLNL, UBXN11, UFC1, UNC119B, UNC13C, UNC5D, UQCRC1, URB1, URB2, URGCP, USF1, USP21, USP32, USP5, USP54, USP9Y, UTP18, UTS2, UTY, VAMP8, VAPA, VAT1, VESTAR, VEZT, VGLL1, VGLL4, VLDLR-AS1, VN1R4, VNN2, VPREB3, VPS11, VPS13D, VPS28, VPS29, VPS39, VPS9D1, VRK3, VTRNA1-3, WASHC2A, WASHC2C, WBP2NL, WDFY3, WDR33, WDR47, WDR62, WDR7, WDR77, WDR93, WFDC6, WFIKKN2, WIPF1, WIPI1, WIPI2, WNT11, WNT2B, WWP2, XAF1, XAGE5, XIRP1, XKR6, XPNPEP3, XPO7, YARS2, YPEL4, YRDC, YWHAH, ZBP1, ZBTB11, ZBTB14, ZBTB17, ZBTB34, ZBTB47, ZBTB49, ZBTB8B, ZBTB9, ZC3H14, ZC3H7A (PMID 27153756)
- ZDHHC14, ZDHHC3, ZFAT, ZFAT-AS1, ZFP82, ZFP90, ZFY, ZFYVE1, ZFYVE19, ZIM2, ZKSCAN2, ZMAT2, ZMPSTE24, ZMYND8, ZNF114, ZNF121, ZNF136, ZNF142, ZNF143, ZNF195, ZNF200, ZNF223, ZNF224, ZNF225, ZNF256, ZNF260, ZNF304, ZNF320, ZNF324, ZNF331, ZNF335, ZNF350, ZNF383, ZNF385A, ZNF432, ZNF436, ZNF473, ZNF480, ZNF550, ZNF560, ZNF573, ZNF593, ZNF597, ZNF611, ZNF614, ZNF623, ZNF667, ZNF684, ZNF70, ZNF708, ZNF76, ZNF773, ZNF80, ZNF816, ZNF83, ZNF84, ZNF841, ZNF875, ZP4, ZSCAN2, ZSCAN4, ZSCAN5B (PMID 27153756)
- ABHD11, ABITRAM, ACTR3B, ADAM32, AGPAT3, ARHGAP10, ARHGAP8, ARPC4, ARPP21, BARX1, BCAS4, BCR, BIRC7, BRSK1, BRSK2, C10orf95, CACNA2D1, CALR, CAPRIN1, CCDC17, CCDC78, CD7, CDH19, CDPF1, CEP43, CFAP53, CFLAR, CHRM4, CNGA4, CNKSR3, CNTN4, COX4I1, CTSZ, CXCR4, CYB561D2, CYLC2, CYP26C1, DDX28, DDX4, DFFA, DMRT3, DMRTB1, DNAJA1, DRD5, DSCAML1, DUS2, DVL1, E2F8, EIF1B, EIF2B4, EIF3K, ELP1, ENO1, EXOC8, FAM174C, FAM228A, FAM53B, SACK1A, FARSA, FBXW7, FGF21, FNDC3B, FOXF2, FUT1, GIP, GMPPA, GPR6, GPRC5B, GPX7, GRIN2A, GZMM, HERC2, HMG20B, HMOX2, HNRNPA0, HOXB5, HPX, HSPA2, HSPBP1, ICAM5, IER5L, IGSF11, IKZF1, ING5, INPP5F, INTS1, IRF2BP2, IRX3, IRX4, JUNB, KCNA3, KCTD1, KHDRBS1, KHK, KIF21A, KYAT1, LHX1, LIN54, LINC00200, LMO1, LRAT, LRP11, LYZL2, MAP3K6, MAP4K1, MEF2A, MFSD1, MINDY3, MIR4453HG, MMP15, MYO1G, MYO5B, NAV1, NUCLEOLIN, NCOR2, NKX2-1, NKX2-8, NKX6-1, NPRL2, NR2F2, OLFML2A, OR11A1, OR51A4, OR8G1, PCBP4, PCED1A, PEX14, PI4K2A, PIAS4, PLAUR, POLL, POU2F3, PPP2R1A, PRRC2B, QRFP, RALGAPA2, RARRES1, RDX, REPIN1, RFC1, RIOK1, RIT2, RNASET2, RNF149, RPRM, RPUSD1, RTL6, RUFY3, SAFB, SAFB2 (PMID 28458013)
- SLC25A37, SMAD7, SMARCD2, SNRPN, SNURF, SOX13, SPATA8, SPON1, SPRTN, STUB1, TACC2, TADA3, TBX4, TEX55, TM7SF3, TP53, TRIM36, TXNL1, UBE2J2, UBIAD1, USP47, VPS16, WNT3, ZBTB46, ZMYND10, ZNF285, ZNF441, ZNF580, ZNF581, ZNF654, ZNF831, ZW10 (PMID 28458013)
- ADAMTS6, ADCY10, ASS1, GMDS, HOMER2, KCNQ1, OCA2, PACRG, STARD4-AS1, SYT2 (PMID 31555880)

Aflatoxin B1 results in increased expression of mRNA:
- ABCA12, ABCB11, ABCB9, ABCF2, ABCG4, ABHD5, ADAMTS9, ADCK2, ADCYAP1, ADGRB2, ADGRF4, ADORA2B, ADPGK, ADSS2, AFAP1L1, AKR1B1, ALOX12B, ALOX5, AMIGO2, AMOTL1, AMPD1, ANGPTL7, ANKRD1, ANKRD13B, ANXA1, AP1S3, AP3M2, APAF1, APCDD1L, APOBEC3C, APOL3, AREG, ARHGEF19, ARID3A, ARL14, ARSJ, ASPA, ATAD5, ATP13A2, ATRIP, AUNIP, BAK1, BARD1, BATF3, BAZ1A, BCAR3, BCL2L1, BCL9L, BDNF, BLM, BLNK, BPESC1, BRMS1, BST1, BTG3, BRIX1, BYSL, C1orf216, C1QTNF2, C21orf91, C2CD4C, C6orf141, CA12, CABS1, CAMK2N2, CAPRIN2, CASP1, CATSPER1, CCDC137, CCDC34, CCDC86, CCK, CCND1, CCND3, CCNE1, CCNE2, CCNK, CCP110, CCR7, CCRL2, CD101, CD2BP2, CD36, CD44, CD83, CDC25A, CDC45, CDC6, CDCA4, CDCA7, CDCA7L, CDCP1, CDK2AP1, CDR2L, CDT1, CENPO, CENPW, CEP164, CEP170B, CEP19, CEP250, CFAP251, CFAP45, CHADL, CHAF1A, CHAF1B, CHRNA3, CHRNA9, CHST14, CHST3, CLCA2, CLEC3A, CLIC1, CLMP, CNRIP1, CNTN3, COG1, COL17A1, COPS8, COTL1, CPA4, CPAP, CPSF4, CRMP1, CROT, CSE1L, CSF2, CSK, CSNK1E, CST6, CTNNAL1, CTPS1, CXCL11, CXCL14, CYP2A7P1, CYP2S1, DACT1, DBNDD1, DCBLD1, DCTN5, DDIAS, DDX21, DDX31, DDX55, DDX56, DHRS2, DHRS9, DKC1, DKK1, DLK2 (PMID 22100608)
- DMKN, DNAJB2, DOCK10, DOHH, DONSON, DPY19L2P2, DRD5, DSCC1, DSE, DSG2, DTL, DUSP11, DUSP2, DUSP4, DUSP7, E2F8, EGLN3, EHD1, EI24, EIF2S1, EIF3B, ELAPOR1, ELF4, ELK3, ELL3, ELOA, EML2, ENC1, ENDOD1, EPHB6, ERCC1, ERCC6L, EREG, ERFE, ERI2, ESCO2, ETS1, ETV4, ETV5, ETV7, EXO1, EXTL2, F2R, F3, FABP5, FAM110A, FAM27E3, FAM53C, FAM89A, FAM89B, FAM90A10, FAM9A, FANCA, FBXO45, FEN1, FGD6, FGFBP1, FHL2, FHL3, FIGNL1, FLYWCH1, FOXF1, FOXF2, NCS1, FUS, FXYD3, GADD45G, GAREM2, GAS2L2, GEM, GEMIN4, GFPT2, GGT1, GGTLC2, GIMAP8, GLTP, GMIP, GMNN, GNG11, GNMT, GPAT3, GPAT4, GPR161, GPR87, GTF3C6, GXYLT1, HAS3, HASPIN, HAVCR1, HDGFL3, HELLS, HEPACAM, HEPN1, HERC5, HES2, HEY1, HLA-DQB1, HLA-DQB2, HMGA1, HMGA2, HNRNPAB, HOMER3, HRAS, HRH1, HROB, HSDL1, HSPB8, ICMT, ID3, IL12A, IL33R, INKA1, IPO13, IPO8, IQCC, IRAG2, IRAK2, IRF8, ISG15, ISM1, ITGA3, ITGA6, ITPRIP, JAG1, JCAD, KCNK1, KCNN4, KCNV1, KCTD18, KDM2B, KIF2A, KIRREL3, KLF5, KLHDC8B, KLHL21, KMT5A, KRI1, KRT17, KRT20, KRT6C, KRT77, KRT80, KRT8P25, L3MBTL1, LAMC2, LHX2, LIMK2, LINC00324, NEURL3, LMO1 (PMID 22100608)
- LMO3, LPCAT4, LPXN, LRP8, LRRC37B, LRRC57, LRRC8B, LUZP2, LYAR, LYZL4, LZTS1, MACIR, MACROH2A1, MAP7D1, MAPKAPK3, MARVELD1, MASTL, MCEMP1, MCM10, MCM2, MCM3, MCM4, MCM6, MCM7, MCM8, MDFI, MDK, MEX3B, MGME1, MICAL2, MICB, MIDN, MLKL, MLPH, MMP10, MMP12, MMS22L, MORC4, MPRIP, MRM2, MRPL49, MSANTD3, MSH2, MSMB, MST1R, MT1A, MT1HL1, MTFR2, MYB, MYBL1, MYBL2, MYO10, NBEAL2, NBL1, NCAPD3, NCEH1, NCKIPSD, NECTIN1, NES, NEUROD1, NFE2L3, NKX3-1, NKX3-2, NME1, NOP2, NOL4L, NOLC1, NOM1, NOP56, NPC1L1, NR2C2AP, NUP188, NXF1, NXT1, ODF2, ORC1, ORC6, OSR1, OSR2, OXGR1, P2RY6, P4HTM, PACSIN3, PAQR4, PAQR5, PASK, PCDH1, PCK1, PCLAF, PCNA, PEA15, PFKP, PHLDA1, PI4K2A, PIAS3, PIDD1, PIM2, PKMYT1, PLAAT2, PLAGL2, PLAT, PLEK2, PLEKHG4, PLEKHO1, PLIN3, PLK4, PNP, POGLUT1, POLE3, POLR1E, POLR1G, POLR2D, POSTN, PPM1J, PPP1R14C, PPP1R15A, PPRC1, PRAMEF2, PRDM1, PRECSIT, PRKAA2, PRKCD, PRNP, PRPF4, PRR7, PRRT3, PRTN3, PSMC3IP, PSMD2, PTCHD1, PTGS2, PTHLH, PTX3, PYGO1, PYHIN1, QSOX1, RAB23, RAB7B, RAD54L, RAET1E, RAI14, RANGAP1, RAPH1, RASGRF1, RASSF1, RASSF2, MAK16, RBM38, RCC2, RELT (PMID 22100608)
- RFC4, RFWD3, RGS16, RGS2, RGS4, RHBDL2, RHNO1, RHOV, RIBC2, RIN1, RIOK1, RLN2, RNASE7, RNF186, RPP25, RPS27L, RPS6KA1, RRP1, RRP12, RRP9, RUNX1, S100A16, S1PR3, SACS, SAMD5, SCRN1, SDC3, SDCBP2, SDR16C5, SEC31B, SERF1A, SERF1B, SERPINB2, SFTA1P, SGMS2, SH2D5, SH3BP4, SHC1, SHC4, SIK1, SIX1, SKA3, SLAMF7, SLBP, SLC16A9, SLC17A8, SLC1A3, SLC1A5, SLC20A1, SLC22A4, SLC25A47, SLC26A7, SLC29A1, SLC39A1, SLC43A3, SLC52A2, SLC75A1, SLC7A1, SLC7A11, SMAD5, SMIM3, SMPDL3B, SNHG7, SOWAHC, SOX2-OT, SOX9, SPHK1, SPINK5, SPOCD1, SPRED1, SPRY1, SPRY4, SRC, SRRT, SRSF7, SRXN1, SSUH2, ST6GALNAC2, STAMBP, STAMBPL1, STIP1, STMN4, STRIP2, STX11, STX1A, STX6, SUV39H2, SYDE1, SYNC, SYNJ2, TAC3, TAF1A, TAF5, TBC1D10C, TCF19, TENT5C, TEX10, TFDP1, TGFBRAP1, TGS1, THAP10, THBD, TICRR, TIPIN, TLCD3A, TLNRD1, TLR3, TLR4, TMC6, TMED8, TMEM171, TMEM44, TIPE3, TNFRSF10C, TNFRSF21, TNIP2, TOE1, TOMM34, TOR3A, TOR4A, TP53I11, TPBG, TRBV5-4, TRERF1, TRIM26, TRIM8, TRIML2, TRIP10, TRMT6, TRPA1, TRPV6, TSPEAR, TSPYL5, TSR1, TTF2, TWNK, TYMS, TYRO3, UBAP2L, UBN1, UCK2, UHRF1, ULK3, UNC5CL, URB2, UTS2B, VCAN, VDR, VEGFC, VPS37B (PMID 22100608)
- VSIG1, VWCE, WDR62, WDR75, WNT10B, WNT4, XKRX, XRCC2, YAP1, ZBED4, ZDHHC18, ZMYND19, ZNF121, ZNF219, ZNF263, ZNF324, ZNF473, ZNF485, ZNF488, ZNF503, ZNF530, ZNF600, ZNF676, ZNF697, ZNF74 (PMID 22100608)
- AADAC, ABCB1, ABLIM1, ACP1, ACTB, ACTR10, ADAM10, ADAM9, ADNP, ADSL, AIMP2, AKAP12, AKIP1, AKIRIN1, ALDH3A1, ALKAL2, AMD1, AMOTL2, ANGPTL4, ANKLE2, ANKRD33B, ANXA3, ANXA5, AP2S1, ARF6, ARHGAP42, ARL13B, ARL4C, ARNT2, ASAP1, ATL3, ATP10D, ATP1B3, ATP6V1A, ATP6V1B2, ATP6V1D, ATP6V1F, ATR, AZIN1, BAG2, BANF1, BASP1, BATF, BAX, BEX4, BIRC3, BMP2, BOLA3, BORCS5, BRIX1, C12orf75, C19orf53, C1QBP, TSLIG2, C6orf52, C8orf33, CASP4, CAV1, CBFB, CCL2, CCL20, CCN2, CCNDBP1, CCNH, CCT2, CCT7, CD55, CD58, CDA, CDC42EP3, CDC42SE1, CDK4, CDK7, CDK8, CDKN3, CDV3, CDYL, CEBPZOS, CFL1, CFL2, CGRRF1, CHCHD2, CHIC2, CHML, CHMP4B, CHORDC1, CHST2, CIAO2B, CLDN1, CLIP4, CLTB, CMTM3, CNN1, CNOT9, COPE, CORO1C, CRIM1, CRNDE, CRYAB, CRYBG2, CTSC, CUL1, CYB5R4, CYBA, CYC1, DAD1, DANCR, DCDC2, DCUN1D1, DDIT3, DDX10, DDX39A, DDX47, DDX52, DGUOK, DHX15, DHX40, DIAPH3, DIMT1, DLEU1, DNAJB6, DNTTIP1, DOCK7, DR1, DUSP12, DYNLL2, ELOVL7, EMC4, EMC6, EMC7, EMC8, EMG1, EMP3, ENO2, ENOPH1, EPDR1, EPS8, ERGIC3, ERRFI1, ERVK3-1, EXOSC1, F2RL1, FAM24B, FAT1, FBXO5, FEM1C, FERRY3, FEZ1, FGF2, FILIP1L (PMID 27153756)
- FLRT2, FMNL2, FOS, FOXN3-AS1, FOXQ1, FRMD6, FSTL1, FZD6, GABARAPL2, GAL, GALNT7, GCNT3, GEMIN5, GET3, GLIPR1, GLIS3, GLRX3, GNA13, GNG5, GPD1L, GPN1, GPN2, GSTM4, GTF2E2, GTPBP4, H1-2, H2AC8, H2BC10, H2BC12, H2BC5, H2BC6, H2BC7, H2BC8, H2BC9, H3C4, H4C8, HACD1, HAUS6, HCCS, HEG1, HES4, HIF1A, HIKESHI, HIVEP2, HK1, HKDC1, HSP90AB1, HSPA4, IARS1, IDH3A, IFNGR1, IFRD1, IGF2BP3, INTS12, INTU, ISCA1, ISG20, ITGA2, JAK1, KANSL2, KLF4, KLHDC7A, KLHL12, KRT10, KRT10-AS1, KYNU, L3HYPDH, LGALS3, LINC00294, LINC00960, LINC01588, LIPH, LMCD1, LONRF3, LPCAT1, LRP12, LSM10, LTAP1, LURAP1L, LYPD1, MAD2L2, MAFF, MAK16, MALT1, MAP1LC3B, MAP2K1, MAP2K4, MAP3K7CL, MAPRE1, MARCHF7, MARS2, MAT2A, ME2, MED21, MED6, MFN1, MGAM, MGARP, MIEN1, MITF, MLLT3, MMD, MN1, MOB1A, MPHOSPH6, MPV17, MROH1, MRPL18, MRPL3, MRPL39, MRPL42, MRPS12, MRPS23, MRPS30, MSI2, MYC, MYL6B, MYOF, NAMPT, NBDY, NCAPH, NCF2, NDRG4, NDUFAF3, NDUFAF8, NEDD9, NETO2, NEURL3, NFIL3, NGRN, NIFK, NIPSNAP2, NNMT, NOL7, NOP10, NOP16, NOVA1, NPC1, NPPB, NR0B1, NRAV, NRP1, NTN4, NUDC, NUDT11, NUDT15, NUFIP1, ODC1, OPN3, OSGIN2 (PMID 27153756)
- OST4, OSTM1, OXSR1, P3H2, PA2G4, PAM, PANX1, PAWR, PAX8-AS1, PCID2, PCNP, PDCD2L, PDCD5, PDCD6, PDRG1, PEAK1, PELO, PFDN2, PFKFB3, PFKM, PFN1, PHPT1, PKM, PLA1A, PLOD2, PLXNC1, PMEPA1, PNMA1, PNO1, PNPT1, POGK, POLR1C, POLR3K, PPIF, PPP1R18, PPP1R2, PRICKLE2, PRKAG2, PRKRA, PRKX, PRMT1, PRXL2C, PSG2, PSG4, PSG5, PSG9, PSMB6, PSMC4, PSMD10, PSMD12, PSMD8, PSME3, PSPC1, PTPN12, RAB18, RAB27B, RAB30, RAB32, RAB8B, RAB9A, RANBP9, RASEF, RBIS, RBMS1, RCAN1, RHOA, RIC8A, RNF115, RNF19B, RNF6, ROCK2, RPA2, RPF2, RPRD1A, RPS19BP1, RRAS2, RTTN, S100A11, SBF2-AS1, SDE2, SELENOM, SEPTIN10, SEPTIN2, SH3BGRL3, SKIL, SLC22A15, SLC25A5, SLC31A2, SLC39A10, SLC39A6, SLC3A2, SMG8, SNAP23, SNAPC3, SNHG1, SNHG15, SNHG16, SNHG17, SNHG32, SNORA61, SNRNP27, SNRPB, SNRPC, SOCS2, SPATA24, SPP1, SPRING1, SPRR3, SPRTN, SRPX2, STAG3L4, STARD13, STK24, SYAP1, SYTL2, TAF12, TAGLN, TAGLN2, TAMM41, TCP11L1, TGFB2, TGM2, THAP9-AS1, THBS1, TIMM50, TLE1, TM4SF1, TMED2, TMEM126A, TMEM138, TMEM158, TMEM165, TMEM35B, TMX1, TNC, TNFAIP8, TNFRSF12A, TOMM22, TOMM5, TPGS2, TPM1, TPM4, TRAF1, TRAM1, TRIM55, TRIM6, TSEN2, TSLP, TSPAN5, TUBGCP4 (PMID 27153756)
- TUFT1, TXNRD1, UBE2I, UBE2M, UBE2T, UBR4, UCHL1, UCHL3, UGT1A6, UIMC1, ULBP2, UNC5B-AS1, UPP1, UQCC1, USP31, USP9Y, USPL1, UTP6, VAMP3, VAMP7, VIM, VPS26C, VRK2, WDR1, WDR43, WDR54, WDR73, WDR77, WEE1, XPO4, XRN2, YBX3, YRDC, YWHAH, YWHAZ, ZCCHC9, ZFAND2A, ZFAS1, ZMAT5, ZSWIM6 (PMID 27153756)
- ACP5, ADRB2, AFF4, AHSA2P, AMPD3, AMZ2, ANGPTL2, ANKRD20A9P, ANKRD65, APOBEC3F, AQP7P2, ARAP3, ARFGEF2, ARHGAP23, ARHGAP5-AS1, ARRDC4, ARVCF, ASPG, ATF3, ATOSA, ATP6AP2, ATXN3, AXL, BACE1, BBC3, BBS1, BBS4, BCL2A1, BCLAF3, BIK, BLCAP, BRMS1L, BTBD10, C1orf210, C3orf62, CACNA2D4, CALCOCO1, CALHM1, CALHM2, CAMK1G, CAPN10, CARD14, CARD6, CASKIN1, CAVIN2, CBL, CCDC17, CCDC74B, CCDC90B, CD109, CDH24, CDKN2B, CEACAM1, CEP68, CEP76, CES2, CFAP184, CGB3, CHST6, CIMAP1C, CLBA1, CLP1, COL7A1, COL9A2, COQ10B, CSGALNACT2, CSPG4, CSRNP2, CYLD, CYP21A2, CYP26A1, CYP2R1, CYP3A4, CYP4F11, CYP4F2, CYP4F8, CYTH3, DCBLD2, DENND1C, DHRS13, DIO3OS, DLX2, DNAH10, DNAJB14, DOCK4, DOCK8-AS1, DQX1, DRAXIN, DSC3, DST, DUOXA1, DUSP1, DUSP13B, DUSP14, DUSP6, EAF1, EBI3, EFNB1, EPN3, ESPNL, ESYT2, ETNK1, FAM181A, MIMS2, SACK1H, FAM90A1, FAM90A7, TSLIG3C, FAXDC2, FBN2, FBXO22, FCRLA, FJX1, FLRT3, FOSL2, FOXJ1, FRMD5, FRZB, FST, GABARAPL1, GABRE, GADD45A, GADD45B, GALNT10, GAST, GDA, GDNF, GLIPR2, GLS, GM2A, GOLGA6A, GOT1, GPSM1, GPX1, GRHL3, GRIN2C, GRIP2, GRN, GSTT2, H2AC19, H2AC7, H2BC21, HBEGF, HCAR3, HECA, HEMK1, HES5, HGSNAT, HLA-DOA, HRCT1 (PMID 21641981)
